Pathway: protein lipoylation via endogenous pathway
Organism: Thermus thermophilus (strain ATCC 27634 / DSM 579 / HB8)

Class: Protein modification

Sub-pathway: protein N(6)-(lipoyl)lysine from octanoyl-[acyl-carrier-protein]
Step 1 of 2: Octanoyltransferase, gene lipB (TTHA0240), UniProt Q5SLQ3, EC 2.3.1.181
  octanoyl-[ACP] + L-lysyl-[protein] = N(6)-octanoyl-L-lysyl-[protein] + holo-[ACP] + H(+) [RHEA:17665]
  Location: Cytoplasm
  Function: Catalyzes the transfer of endogenously produced octanoic acid from octanoyl-acyl-carrier-protein onto the lipoyl domains of lipoate-dependent enzymes. Lipoyl-ACP can also act as a substrate although octanoyl-ACP is likely to be the physiological substrate.
  Evidence for the pathway: by sequence model
Step 2 of 2: Lipoyl synthase, gene lipA (TTHA0239), UniProt Q5SLQ4, EC 2.8.1.8
  [[Fe-S] cluster scaffold protein carrying a second [4Fe-4S](2+) cluster] + N(6)-octanoyl-L-lysyl-[protein] + 2 oxidized [2Fe-2S]-[ferredoxin] + 2 S-adenosyl-L-methionine + 4 H(+) = [[Fe-S] cluster scaffold protein] + N(6)-[(R)-dihydrolipoyl]-L-lysyl-[protein] + 4 Fe(3+) + 2 hydrogen sulfide + 2 5'-deoxyadenosine + 2 L-methionine + 2 reduced [2Fe-2S]-[ferredoxin] [RHEA:16585]
  Cofactors: [4Fe-4S] cluster
  Location: Cytoplasm
  Evidence for the pathway: by sequence model
